Pathway: glycerol degradation via glycerol kinase pathway
Organism: Brucella suis biovar 1 (strain 1330)

Class: Polyol metabolism

Sub-pathway: sn-glycerol 3-phosphate from glycerol
Step 1 of 1: Glycerol kinase, gene glpK (BRA0443), UniProt Q8FWK8, EC 2.7.1.30
  glycerol + ATP = sn-glycerol 3-phosphate + ADP + H(+) [RHEA:21644]
  Regulation: Inhibited by fructose 1,6-bisphosphate (FBP).
  Function: Key enzyme in the regulation of glycerol uptake and metabolism. Catalyzes the phosphorylation of glycerol to yield sn-glycerol 3-phosphate.
  Evidence for the pathway: by sequence model
